# RspR regulon

Organism: Erwinia carotovora subsp. atroseptica SCRI1043
Source: RegPrecise 3
Regulator type: Transcription factor
Regulation mode: repressor
Size: 5 genes in 1 operons
Method: comparative genomics reconstruction; positions are relative to the first gene's start codon

Regulated operons:
- rspA-rspB-rspC-rspD-rspR. Site: TATACTTGTATGGTAGTCAG at -37 (score 5.3). Genes: rspA (ECA0917): D-mannonate dehydratase (EC 4.2.1.8), COG4948 family; rspB (ECA0918): L-gulonate dehydrogenase, COG1063 family; rspC (ECA0919): Putative gulonate transporter, MFS superfamily, COG2271 family; rspD (ECA0920): D-mannonate oxidoreductase (EC 1.1.1.57); rspR (ECA0921): Transcriptional regulator for L-gulonate utilization, GntR family.

Biological process: L-gulonate utilization
Effector: L-gulonate; D-mannonate
Regulator family: GntR/Others
Regulator locus tag: ECA0921
Regulog: RspR - Enterobacteriales
